# C5a-C7a:N1b+*-*+O7a:C1b+O5a-C1b+O6a
KEGG reaction class RC02896 (atom-type changes at the reaction centre, the different atoms and the matched atoms)

Substrate-product pairs:
- Biotinyl-5'-AMP / Holo-[carboxylase]
- Protein N6-(lipoyl)lysine / Lipoyl-AMP

Reactions:
- Biotinyl-5'-AMP + Apo-[carboxylase] <=> AMP + Holo-[carboxylase] (R05145)
- Lipoyl-AMP + [Lipoyl-carrier protein]-L-lysine <=> Protein N6-(lipoyl)lysine + AMP (R07771)

Pathways:
- Biotin metabolism (rn00780)
- Metabolic pathways (rn01100)

Orthologs:
- biotin---protein ligase [EC:6.3.4.9 6.3.4.10 6.3.4.11 6.3.4.15] (K01942)
- biotin---[acetyl-CoA-carboxylase] ligase / type III pantothenate kinase [EC:6.3.4.15 2.7.1.33] (K01947)
- BirA family transcriptional regulator, biotin operon repressor / biotin---[acetyl-CoA-carboxylase] ligase [EC:6.3.4.15] (K03524)
- lipoate---protein ligase [EC:6.3.1.20] (K03800)
- lipoyltransferase 1 (K10105)
